Organism: Homo sapiens

Regulation collected from pathway and interaction resources:
- CDK1 (Cyclin-dependent kinase 1) acts on [this gene product] [ELM, HPRD, PhosphoSite, dbPTM, iPTMnet, phosphoELM; PMID 15145941, 16964243, 17081983, 18220336, 18669648, 19007248]
- AURKA (Aurora kinase A) activates [this gene product] [HPRD, NCI-PID, PhosphoPoint, PhosphoSite, SIGNOR, Wang, dbPTM, iPTMnet, phosphoELM; PMID 16631581, 15987997, 18220336, 18669648, 19690332]
- ATM (Serine-protein kinase ATM) acts on [this gene product] [SPIKE; PMID 17525332]
- CUL1+FBXW7+SKP1 complex inhibits [this gene product] [SIGNOR; PMID 15145941]
- FBXO7 (F-box only protein 7) inhibits [this gene product] [SIGNOR; PMID 15145941]
- Signalling regulators without a cited paper, each acts on [this gene product]: CDK2 [HPRD, PhosphoSite, iPTMnet, phosphoELM]; MAPK1 [iPTMnet]
- AR (Androgen receptor) regulates transcription of [this gene product] [HTRIdb; PMID 20610535]
- E2F4 (Transcription factor E2F4) regulates transcription of [this gene product] [HTRIdb, PAZAR, ReMap, DoRothEA confidence B; PMID 17531812]
- REL (Proto-oncogene c-Rel) induces transcription of [this gene product] [ExTRI, NTNU.Curated; PMID 21549688]
- hsa-miR-409-5p targets the mRNA of [this gene product] [miRTarBase; PMID 35765271]
- Phosphorylation at Ser67 by CDK1 [dbPTM; PMID 15145941]
- Phosphorylation at Thr329 by CDK1 [HPRD, PhosphoSite, dbPTM, phosphoELM; PMID 15145941, 18669648]
- Phosphorylation at Thr342 by CDK2 [PhosphoSite]
- Phosphorylation at Thr344 by CDK2 [HPRD, PhosphoSite, phosphoELM]
- Phosphorylation at Thr401 by CDK1 [dbPTM; PMID 15145941]
- Phosphorylation at Thr402 by CDK1 [dbPTM; PMID 15145941]
- Phosphorylation at Ser618 by CDK1 [HPRD, PhosphoSite, dbPTM, phosphoELM; PMID 15145941, 18669648, 19007248]
- Phosphorylation at Ser627 by AURKA [HPRD, KEA, NCI-PID, PhosphoSite, SIGNOR, dbPTM; PMID 16631581, 15987997]
- Phosphorylation at Thr639 by CDK1 [HPRD, PhosphoSite, dbPTM, phosphoELM; PMID 15145941, 16964243, 18669648]
- Phosphorylation at Ser642 by CDK1 [dbPTM; PMID 15145941, 16964243, 18669648]
- Phosphorylation at Ser725 by AURKA [HPRD, KEA, NCI-PID, PhosphoSite, SIGNOR, dbPTM, phosphoELM; PMID 16631581, 15987997, 18669648]
- Phosphorylation at Ser757 by AURKA [KEA, NCI-PID, PhosphoSite, SIGNOR, dbPTM; PMID 16631581, 15987997]
- Phosphorylation at Thr759 by CDK1 [dbPTM; PMID 15145941]
- Phosphorylation at Ser830 by AURKA [KEA, NCI-PID, PhosphoSite, SIGNOR; PMID 16631581, 15987997]
- Phosphorylation at Ser839 by CDK1 [PhosphoSite]
- Binding partners, no direction known: BTRC [HPRD, SPIKE; PMID 12902344, 16189514]; CLTC [HINT, IntAct; PMID 37219487]; TRAF2 [HPRD, SPIKE; PMID 16189514, 16713569]; TRIM37 [HPRD, SPIKE; PMID 16189514, 16713569]

Intercellular roles and location: intracellular

Target: DLGAP5
Identifier: Q15398
Protein name: DLG-associated protein 5